Possible Homo sapiens genes, matched automatically to the figure's text: RHO, TNF, CHGA, TLR3, MYD88

Caption: Differentially-expressed gene pathway network generated using CluePedia. Interaction pathway networks for the identified (A) downregulated and (B) upregulated genes. The size of the circle indicates the number of genes involved in the pathway, and the color of the circle represents the P-value. The threshold for the analysis was set at P<0.05 and FDR<0.05. FDR, false discovery rate; NGF, nerve growth factor; NRAGE, MAGE family member D1; NRIF, neurotrophin receptor interacting factor; NADE, NAD synthetase; TNF, tumor necrosis factor; NFκB, nuclear factor κB; NOD, atrophin 1; RAGE, receptor for advanced glycation end products; HIF1, hypoxia-inducible factor 1; HTLV-I, human T-lymphotropic virus I; MyD88, myeloid differentiation primary response gene 88; TRIF, toll-like receptor adaptor molecule 2.
Paper: Microarray and bioinformatics analyses of gene expression profiles in BALB/c murine macrophage polarization. Li Jiang, et al. Mol Med Rep. 2017 Nov;16(5):7382-7390. PMC5865869, F3
Pathway figure: Differentially-expressed gene pathway network generated using CluePedia
